BLK: pathway-derived functional interactions
Reactome functional interaction network. Organism: Homo sapiens.

BLK acts on [activation, inhibition] GNAI2.
BLK acts on [activation, same complex, same reaction, shared input] EPHA3, EPHA4.
BLK acts on [activation, same reaction] EFNA1, EPHA1, EPHA2.
BLK acts on [activation] ABL1, AFDN, BCAR1, CBL, DAPP1, DOK1, EGF, EGFR, MAPK11, MAPK14, NGEF, PRKCD, PTK2, PXN, SNCA, STAT3, TRPV6, VAV2.
BLK acts on and is acted on by [activation, same complex] EFNB1, EPHB1, EPHB2.
BLK acts on and is inhibited (-) by [activation, inhibition] GNAI1, GNAI3, GNAO1, GNAZ, RGS1.
BLK acts on and is inhibited (-) by [catalysis, inhibition] CD79A, CD79B, IGHD, IGHM, IGHV, IGHV1-2, IGHV1-46, IGHV1-69, IGHV2-5, IGHV2-70, IGHV3-11, IGHV3-13, IGHV3-23, IGHV3-30, IGHV3-33, IGHV3-48, IGHV3-53, IGHV3-7, IGHV3-9, IGHV4-34, IGHV4-39, IGHV4-59, IGHV7-81, IGKC, IGKV1-12, IGKV1-16, IGKV1-17, IGKV1-33, IGKV1-39, IGKV1-5, IGKV1D-12, IGKV1D-16, IGKV2-29, IGKV2-30, IGKV2D-28, IGKV2D-30, IGKV2D-40, IGKV3-11, IGKV3-15, IGKV3-20, IGKV3D-20, IGKV4-1, IGKV5-2, IGLC1, IGLC2, IGLC3, IGLC6, IGLC7, IGLV, IGLV1-40, IGLV1-44, IGLV1-47, IGLV1-51, IGLV2-11, IGLV2-14, IGLV2-23, IGLV2-8, IGLV3-1, IGLV3-19, IGLV3-21, IGLV3-25, IGLV3-27, IGLV6-57, IGLV7-43.
BLK is acted on by [activation, same complex, same reaction, shared input] PDGFB, PDGFRB.
BLK is acted on by [activation] CRIPTO, CSK, GPC1, PTK2B, PTPN13, S1PR1.
BLK is acted on by [expression control] BATF, MEF2A, NFKB1, SPI1.
BLK is functionally linked, without direction, to [same complex, shared input] BTK, EFNA5, EPHA5, EPHA6, EPHA7, ITK, PLCG1, PLCG2, RASA1.
BLK is functionally linked, without direction, to [same complex] BLNK, LAT, SYK, ZAP70.
BLK is functionally linked, without direction, to [same reaction] CXCL12, CXCR4, GNB1, GNG2, JAK2.
BLK is inhibited by (-) [inhibition] CD22, PTPN6, SLA.